tRNA Charging in Escherichia coli B str. REL606
Subsystem of iECB_1328, a genome-scale metabolic model of Escherichia coli B str. REL606. It holds 22 reactions and 23 genes.

- L-Alanine + ATP + TRNA(Ala) -> L-Alanyl-tRNA(Ala) + AMP + Diphosphate in the cytosol. Alanyl-tRNA synthetase (EC 6.1.1.7), encoded by alaS [ECB_02547]. MetaNetX MNXR95701.
- L-Arginine + ATP + TRNA(Arg) -> AMP + L-Arginyl-tRNA(Arg) + Diphosphate in the cytosol. Arginyl-tRNA synthetase (EC 6.1.1.19), encoded by argS [ECB_01847]. KEGG R03646; MetaNetX MNXR95950.
- L-Aspartate + ATP + TRNA(Asp) -> AMP + L-Aspartyl-tRNA(Asp) + Diphosphate in the cytosol. Aspartyl-tRNA synthetase (EC 6.1.1.12, 6.1.1.23), encoded by aspS [ECB_01837]. KEGG R05577; MetaNetX MNXR96101.
- L-Asparagine + ATP + TRNA Asn -> AMP + L-Asparaginyl-tRNA(Asn) + Diphosphate in the cytosol. Asparaginyl-tRNA synthetase (EC 6.1.1.22), encoded by asnS [ECB_00934]. KEGG R03648; MetaNetX MNXR96064.
- ATP + L-Cysteine + TRNA(Cys) -> AMP + L-Cysteinyl-tRNA(Cys) + Diphosphate in the cytosol. Cysteinyl-tRNA synthetase (EC 6.1.1.16, 6.1.1.15), encoded by cysS [ECB_00476]. KEGG R03650; MetaNetX MNXR97018.
- ATP + L-Glutamine + TRNA(Gln) -> AMP + L-Glutaminyl-tRNA(Gln) + Diphosphate in the cytosol. Glutaminyl-tRNA synthetase (EC 6.1.1.18), encoded by glnS [ECB_00637]. KEGG R03652; MetaNetX MNXR100257.
- ATP + Glycine + TRNA(Gly) -> AMP + Glycyl-tRNA(Gly) + Diphosphate in the cytosol. Glycyl-tRNA synthetase (EC 6.1.1.14), encoded by glyS [ECB_03410] and glyQ [ECB_03411]. KEGG R03654; MetaNetX MNXR100365.
- ATP + L-Histidine + TRNA(His) -> AMP + L-Histidyl-tRNA(His) + Diphosphate in the cytosol. Histidyl-tRNA synthetase (EC 6.1.1.21), encoded by hisS [ECB_02406]. KEGG R03655; MetaNetX MNXR100643.
- ATP + L-Isoleucine + TRNA(Ile) -> AMP + L-Isoleucyl-tRNA(Ile) + Diphosphate in the cytosol. Isoleucyl-tRNA synthetase (EC 6.1.1.5), encoded by ileS [ECB_00030]. KEGG R03656; MetaNetX MNXR100820.
- ATP + L-Leucine + TRNA(Leu) -> AMP + L-Leucyl-tRNA(Leu) + Diphosphate in the cytosol. Leucyl-tRNA synthetase (EC 6.1.1.4), encoded by leuS [ECB_00611]. KEGG R03657; MetaNetX MNXR101053.
- ATP + L-Methionine + TRNA(Met) -> AMP + L-Methionyl-tRNA (Met) + Diphosphate in the cytosol. Methionyl-tRNA synthetase (EC 6.1.1.10), encoded by metG [ECB_02044]. KEGG R03659; MetaNetX MNXR101488.
- 10-Formyltetrahydrofolate + L-Methionyl-tRNA (Met) -> N-Formylmethionyl-tRNA + H+ + 5,6,7,8-Tetrahydrofolate in the cytosol. Methionyl-tRNA formyltransferase (EC 2.1.2.9), encoded by fmt [ECB_03138]. KEGG R03940; MetaNetX MNXR99604.
- ATP + L-Phenylalanine + TRNA(Phe) -> AMP + L-Phenylalanyl-tRNA(Phe) + Diphosphate in the cytosol. Phenylalanyl-tRNA synthetase (EC 6.1.1.20), encoded by pheT [ECB_01682] and pheS [ECB_01683]. KEGG R03660; MetaNetX MNXR102634.
- ATP + L-Proline + TRNA(Pro) -> AMP + Diphosphate + L-Prolyl-tRNA(Pro) in the cytosol. Prolyl-tRNA synthetase (EC 6.1.1.15), encoded by proS [ECB_00193]. KEGG R03661; MetaNetX MNXR103208.
- ATP + L-Serine + TRNA(Ser) -> AMP + Diphosphate + L-Seryl-tRNA(Ser) in the cytosol. Seryl-tRNA synthetase (EC 6.1.1.11), encoded by serS [ECB_00897]. KEGG R03662; MetaNetX MNXR104350.
- ATP + L-Serine + TRNA(SeCys) -> AMP + Diphosphate + L-Seryl-tRNA(Sec) in the cytosol. Seryl-tRNA synthetase (selenocystein) (EC 6.1.1.11), encoded by serS [ECB_00897]. MetaNetX MNXR104309.
- Selenophosphate + L-Seryl-tRNA(Sec) -> H+ + Phosphate + L-Selenocysteinyl-tRNA(Sec) in the cytosol. Selenocysteine synthase (EC 2.9.1.1), encoded by selA [ECB_03446]. KEGG R08219; MetaNetX MNXR104314.
- ATP + L-Lysine + TRNA(Lys) -> AMP + L-Lysine-tRNA (Lys) + Diphosphate in the cytosol. Lysyl-tRNA synthetase (EC 6.1.1.6), encoded by lysS [ECB_02722]. KEGG R03658; MetaNetX MNXR101264.
- ATP + L-Threonine + TRNA(Thr) -> AMP + Diphosphate + L-Threonyl-tRNA(Thr) in the cytosol. Threonyl-tRNA synthetase (EC 6.1.1.3), encoded by thrS [ECB_01688]. KEGG R03663; MetaNetX MNXR104848.
- ATP + TRNA(Tyr) + L-Tyrosine -> AMP + Diphosphate + L-Tyrosyl-tRNA(Tyr) in the cytosol. Tyrosyl-tRNA synthetase (EC 6.1.1.1), encoded by tyrS [ECB_01607]. KEGG R02918; MetaNetX MNXR105001.
- ATP + TRNA(Trp) + L-Tryptophan -> AMP + Diphosphate + L-Tryptophanyl-tRNA(Trp) in the cytosol. Tryptophanyl-tRNA synthetase (EC 6.1.1.2), encoded by trpS [ECB_03236]. KEGG R03664; MetaNetX MNXR104948.
- ATP + TRNA(Val) + L-Valine -> AMP + Diphosphate + L-Valyl-tRNA(Val) in the cytosol. Valyl-tRNA synthetase (EC 6.1.1.9), encoded by valS [ECB_04124]. KEGG R03665; MetaNetX MNXR105186.

Genes: alaS, argS, aspS, asnS, cysS, fmt, glnS, glyS, glyQ, hisS, ileS, leuS, metG, pheT, pheS, proS, selA, serS, lysS, thrS, tyrS, trpS, valS